imidazolelactic acid
Mus musculus, Comparative Toxicogenomics Database, MeSH C433264

Effects on cell and tissue processes:
- [bisphenol F affects carboxylic acid metabolic process] which results in increased abundance of imidazolelactic acid, in Liver (PMID 38685157)
